SPIC (Spi-C transcription factor (Spi-1/PU.1 related))
Signalling relations curated in SPIKE. Organism: Homo sapiens.

- Member of: ETS TFs (family)